# Vitexin <=> Vitexin 2''-O-beta-L-rhamnoside
KEGG reaction R06823

## Equation
Vitexin <=> Vitexin 2''-O-beta-L-rhamnoside

## Compounds
Vitexin (C01460, C21H20O10)
Vitexin 2''-O-beta-L-rhamnoside (C12628, C27H30O14)

## Substrate-product pairs
Vitexin / Vitexin 2''-O-beta-L-rhamnoside (RC00049)

## Pathways
Flavone and flavonol biosynthesis (map00944)

## Comment
enzyme not yet characterized
